References for The Membrane-permeabilizing Peptide, Abaecin (Abaecin) Family (TC 1.C.116)

Casteels, P., C. Ampe, L. Riviere, J. Van Damme, C. Elicone, M. Fleming, F. Jacobs, and P. Tempst. (1990). Isolation and characterization of abaecin, a major antibacterial response peptide in the honeybee (Apis mellifera). Eur J Biochem 187: 381-386.
Hara, S. and M. Yamakawa. (1995). A novel antibacterial peptide family isolated from the silkworm, Bombyx mori. Biochem. J. 310(Pt2): 651-656.